Ufenamate (JAN/INN)
KEGG drug D01823
Also called: Flufenamic acid butyl ester; Combec (TN)

## Properties
- Formula: C18H18F3NO2
- Exact mass: 337.129
- Mol weight: 337.3362

## Efficacy
- Analgesic, Anti-inflammatory (topical), COX inhibitor

## Targets
- PTGS1 (COX1)
- PTGS2 (COX2)

## Pathways of the targets
- Arachidonic acid metabolism (hsa00590)

## Interactions
- Drug interaction

## Class
- Anti-inflammatory
- DG01504  Nonsteroidal anti-inflammatory drug (NSAID)
- DG01911  Anti-inflammatory drug, fenamic acid derivatives
- Dermatological agent
- DG03243  Atopic dermatitis agent

## Classification
- Anatomical Therapeutic Chemical (ATC) classification > M MUSCULO-SKELETAL SYSTEM > M01 ANTIINFLAMMATORY AND ANTIRHEUMATIC PRODUCTS > M01A ANTIINFLAMMATORY AND ANTIRHEUMATIC PRODUCTS, NON-STEROIDS > M01AG Fenamates > M01AG03 Flufenamic acid
- Therapeutic category of drugs in Japan > 2  Agents affecting individual organs > 26  Epidermides > 264  Analgesics, anti-itchings, astringents, anti-inflammatory agents > 2649  Others
- Classification of Japanese OTC drugs > Agents for integumentary system > 57 Analgesic, antipruritic, astringent, and anti-inflammatory remedies (incl. gel patches)
- Risk category of Japanese OTC drugs > Second-class OTC drugs > Inorganic and organic chemicals > Ufenamate
- Drug groups > Anti-inflammatory > DG01504  Nonsteroidal anti-inflammatory drug (NSAID) > DG01911  Anti-inflammatory drug, fenamic acid derivatives > DG00757  Flufenamic acid
- Drug groups > Dermatological agent > DG03243  Atopic dermatitis agent
- Drug classes > Anti-inflammatory > DG01504  Nonsteroidal anti-inflammatory drug (NSAID)
- Drug classes > Dermatological agent > DG03243  Atopic dermatitis agent
- Target-based classification of drugs > Enzymes > Oxidoreductases (EC1) > Prostaglandin synthase > PTGS1 (COX1)
- Target-based classification of drugs > Enzymes > Oxidoreductases (EC1) > Prostaglandin synthase > PTGS2 (COX2)
- Rx-to-OTC switch list in Japan [br08314.html]

## Comment
- Fenamic acid derivative
- Therapeutic category: 2649
- ATC code: M01AG03
- Chemical structure group: DG00757
- Product (DG00757): D01823<JP> D03254<JP>

## Cross-references
- CAS: 67330-25-0
- PubChem: 7848885
- ChEBI: 32276
- LigandBox: D01823
- NIKKAJI: J22.205D
